Pathway: pyridoxal 5'-phosphate salvage
Organism: Salinispora arenicola (strain CNS-205)

Class: Cofactor metabolism

Sub-pathway: pyridoxal 5'-phosphate from pyridoxamine 5'-phosphate
Step 1 of 1: Pyridoxine/pyridoxamine 5'-phosphate oxidase, gene pdxH (Sare_0512), UniProt A8M0C0, EC 1.4.3.5
  pyridoxamine 5'-phosphate + O2 + H2O = pyridoxal 5'-phosphate + H2O2 + NH4(+) [RHEA:15817]
  pyridoxine 5'-phosphate + O2 = pyridoxal 5'-phosphate + H2O2 [RHEA:15149]
  Cofactors: FMN
  Evidence for the pathway: by sequence model

Sub-pathway: pyridoxal 5'-phosphate from pyridoxine 5'-phosphate
Step 1 of 1: Pyridoxine/pyridoxamine 5'-phosphate oxidase, gene pdxH (Sare_0512), UniProt A8M0C0, EC 1.4.3.5
  pyridoxamine 5'-phosphate + O2 + H2O = pyridoxal 5'-phosphate + H2O2 + NH4(+) [RHEA:15817]
  pyridoxine 5'-phosphate + O2 = pyridoxal 5'-phosphate + H2O2 [RHEA:15149]
  Cofactors: FMN
  Evidence for the pathway: by sequence model
